MNXR182210: cyanide-insensitive oxidase

Reaction: 2 ubiquinol-10 (MNXM1108515) + O2 (MNXM735438) = 2 ubiquinone-10 (MNXM1364539) + 2 H2O (WATER)
Mass and charge balanced.
EC numbers: 1.10.3.11 (ubiquinol oxidase (non-electrogenic))

The same reaction in each source database:
- ModelSEED rxn37156 (cyanide-insensitive oxidase; RXN-12352.c.metaexp.CPD-9958_UBIQUINONE-10; cytochrome bd-II oxidase; plant alternative oxidase; ubiquinol oxidase; ubiquinol:O2 oxidoreductase (non-electrogenic)): O2 + 2 ubiquinol(10) = 2 H2O + 2 Ubidecarenone
- ModelSEED rxn37159 (cyanide-insensitive oxidase; RXN-12352.p.metaexp.CPD-9958_UBIQUINONE-10; cytochrome bd-II oxidase; plant alternative oxidase; ubiquinol oxidase; ubiquinol:O2 oxidoreductase (non-electrogenic)): O2 + 2 ubiquinol(10) = 2 H2O + 2 Ubidecarenone
